Pathway figure: Microglia and Neuroinflammation: Crucial Pathological Mechanisms in Traumatic Brain Injury-Induced Neurodegeneration
Paper: Microglia and Neuroinflammation: Crucial Pathological Mechanisms in Traumatic Brain Injury-Induced Neurodegeneration. Fangjie Shao, et al. Front Aging Neurosci. 2022;14:825086. PMC8990307, F2
Possible Homo sapiens genes, matched automatically to the figure's text: NLRP3, GSDMD, IRF3, TLR4, TREM2, CD86

Caption: Schematic diagram of microglia-mediated neuroinflammation signaling pathways after TBI. In response to TBI, DAMPs such as HMGB1 can promote priming of the NLRP3 inflammasome through NF-κB signaling. In microglia, activation of P2X7 receptor could stimulate the NLRP3 inflammasome, which subsequently leads to the outflow of pro-inflammatory cytokines including IL-18 and IL-1β. CX3CL1 is also known to induce microglia activation through intracellular phosphorylation of microglial p38 MAPK. Further, treatment of cultured microglia with CX3CL1 promoted cell survival and inhibited Fas ligand-induced cell death via the Akt signaling pathway. TLR signaling initiates acute inflammatory response by promoting the release of pro-inflammatory cytokines. Ligand binding to TLR4 activates either a MyD88-dependent NF-κB activation or MyD88-independent activation of interferon regulatory factor-3 (IRF-3) activation and the subsequent expression of IFNβ. The TREM2 pathway is responsible for switching from a homeostatic to a neurodegenerative microglial phenotype after phagocytosis of apoptotic neurons. Upon activation, the PPARs regulate inflammation via trans-reexpression of multiple inflammatory signaling systems such as NFκB, activator protein-1 (AP-1), signal transducer and activator of transcription (STAT) to result in M1/M2 microglia polarization and facilitate it toward an anti-inflammatory state. In LPS induced neuroinflammation, LRRK2 could phosphorylate p53 and promote the production of pro-inflammatory cytokine such as tumor necrosis factor (TNF)-α. Activation of NOX2 aggravated inflammatory-mediated neurodegeneration after TBI via inhibiting switch from M1-like activation to M2- like activation of microglia. Pro-inflammatory cytokines expressed by microglia, including interferon-γ, interleukin-1β, and tumor necrosis factor-α, can specifically stimulate Aβ accumulation while anti-inflammatory cytokines such as IL-1ra, IL-10, and TGF preclude formation of Aβ. HMGB1, high mobility group box 1; N-FκB, nuclear factor-kappa B; MAPK, mitogen-activated protein kinase; PI3K, phosphoinositide 3-kinase; IFN-β, IRF-3-inducing interferon-b. TREM2, triggering receptor expressed on myeloid cells 2. LRRK2, leucine-rich repeat kinase 2; LPS, lipopolysaccharide; PPARγ, peroxisome proliferator-activated receptor gamma. IL-1ra, interleukin-1 receptor antagonist; Aβ, beta amyloid.
